miR-142-5p regulates CD4+ T cells in human non-small cell lung cancer (NSCLC) through PD-L1 expression via the PTEN pathway
miR-142-5p regulates CD4+ T cells in human non-small cell lung cancer through PD-L1 expression via the PTEN pathway. Jun Wan, et al. Oncol Rep. 2018 Jul;40(1):272-282. PMC6059749, F11

Automatic matches of the figure's words to Homo sapiens gene names (unchecked): CCR4, IFNGR2, IFNGR1, PTEN
Automatic matches of the figure's words to Mus musculus gene names (unchecked): Ccr4, Ifngr2, Ifngr1, Pten
